RHEA:75427: eburicol + reduced [NADPH--hemoprotein reductase] + O2 = 32-hydroxyeburicol + oxidized [NADPH--hemoprotein reductase] + H2O + H(+)

Participants:
- eburicol: CHEBI:70315; formula C31H52O, charge 0; SMILES C=C(CC[C@@H](C)[C@H]1CC[C@@]2(C)C3=C(CC[C@]12C)[C@@]1(C)CC[C@H](O)C(C)(C)[C@@H]1CC3)C(C)C
- reduced [NADPH--hemoprotein reductase]: GENERIC:11964; reactive part FMNH2 (CHEBI:57618)
- O2 [dioxygen]: CHEBI:15379; formula O2, charge 0; SMILES O=O
- 32-hydroxyeburicol: CHEBI:194328; formula C31H52O2, charge 0; SMILES C=C(CC[C@@H](C)[C@H]1CC[C@@]2(CO)C3=C(CC[C@]12C)[C@@]1(C)CC[C@H](O)C(C)(C)[C@@H]1CC3)C(C)C
- oxidized [NADPH--hemoprotein reductase]: GENERIC:11965; reactive part FMN (CHEBI:58210)
- H2O [water]: CHEBI:15377; formula H2O, charge 0; SMILES O
- H(+) [hydron]: CHEBI:15378; formula H, charge 1; SMILES [H+]
Reaction SMILES (left to right): [H][C@@]12CCC3=C(CC[C@@]4(C)[C@@]3(C)CC[C@]4([H])[C@H](C)CCC(=C)C(C)C)[C@@]1(C)CC[C@H](O)C2(C)C.CC1=C(C)C=C2C(=C1)NC1=C(NC(=O)NC1=O)N2C[C@H](O)[C@H](O)[C@H](O)COP(=O)([O-])[O-].O=O>>[H][C@@]12CCC3=C(CC[C@@]4(C)[C@@]3(CO)CC[C@]4([H])[C@H](C)CCC(=C)C(C)C)[C@@]1(C)CC[C@H](O)C2(C)C.CC1=C(C)C=C2C(=C1)/N=C1/C(=O)[N-]C(=O)N=C1N2C[C@H](O)[C@H](O)[C@H](O)COP(=O)([O-])[O-].[H]O[H].[H+]
Status: approved, chemically balanced.
Specific form of: a 14alpha-methyl steroid + reduced [NADPH--hemoprotein reductase] + O2 = a 14alpha-hydroxymethyl steroid + oxidized [NADPH--hemoprotein reductase] + H2O + H(+) (RHEA:68060)

Enzymes curated in Swiss-Prot (20 proteins, 16 organisms):
- Aspergillus flavus (strain ATCC 200026 / FGSC A1120 / IAM 13836 / NRRL 3357 / JCM 12722 / SRRC 167): cyp51A, Sterol 14-alpha demethylase (B8N2C8; physiological direction left-to-right; by similarity); cyp51B, Sterol 14-alpha demethylase (B8NFL5; physiological direction left-to-right; by similarity); cyp51c, Sterol 14-alpha demethylase (B8NUK6; physiological direction left-to-right; by similarity)
- Aspergillus fumigatus (strain ATCC MYA-4609 / CBS 101355 / FGSC A1100 / Af293) (Neosartorya fumigata): cyp51B, Sterol 14-alpha demethylase cyp51B (E9QY26; physiological direction left-to-right; curator inference; PMID:26269599); cyp51A, Sterol 14-alpha demethylase cyp51A (Q4WNT5; physiological direction left-to-right; by similarity)
- Aspergillus nomiae NRRL (strain ATCC 15546 / NRRL 13137 / CBS 260.88 / M93): rstn2, Sterol 14-alpha demethylase rstn2 (A0A0L1JEW4; physiological direction left-to-right; by similarity)
- Aspergillus sclerotiorum: resB, Sterol 14-alpha demethylase resB (P0DXU9; physiological direction left-to-right; by similarity)
- Candida albicans (strain SC5314 / ATCC MYA-2876) (Yeast): ERG11, Lanosterol 14-alpha demethylase (P10613; physiological direction left-to-right; by similarity)
- Candida glabrata (strain ATCC 2001 / BCRC 20586 / JCM 3761 / NBRC 0622 / NRRL Y-65 / CBS 138) (Yeast) (Nakaseomyces glabratus): ERG11, Lanosterol 14-alpha demethylase (P50859; physiological direction left-to-right; by similarity)
- Candida tropicalis (Yeast): ERG11, Lanosterol 14-alpha demethylase (P14263; physiological direction left-to-right; by similarity)
- Cunninghamella elegans: CYP51, Lanosterol 14-alpha demethylase (Q9UVC3; physiological direction left-to-right; by similarity)
- Eremothecium gossypii (strain ATCC 10895 / CBS 109.51 / FGSC 9923 / NRRL Y-1056) (Yeast) (Ashbya gossypii): ERG11, Lanosterol 14-alpha demethylase (Q759W0; physiological direction left-to-right; by similarity)
- Erysiphe necator (Grape powdery mildew) (Uncinula necator): CYP51, Eburicol 14-alpha-demethylase (O14442; physiological direction left-to-right; by similarity)
- Gibberella zeae (strain ATCC MYA-4620 / CBS 123657 / FGSC 9075 / NRRL 31084 / PH-1) (Wheat head blight fungus) (Fusarium graminearum): CYP51B, Sterol 14-alpha demethylase CYP51A (I1RBR4; physiological direction left-to-right; by similarity); CYP51A, Sterol 14-alpha demethylase CYP51A (I1RJR2; physiological direction left-to-right; by similarity)
- Mycosarcoma maydis (Corn smut fungus) (Ustilago maydis): ERG11, Lanosterol 14-alpha demethylase (P49602; physiological direction left-to-right; by similarity)
- Penicillium italicum (Blue mold): CYP51, Eburicol 14-alpha-demethylase (Q12664; physiological direction left-to-right; by similarity)
- Pichia kudriavzevii (Yeast) (Issatchenkia orientalis): CYP51, Lanosterol 14-alpha demethylase (Q02315; physiological direction left-to-right; by similarity)
- Pyrenophora dematioidea (Helminthosporium dematioideum): ORF1, Sterol 14-alpha demethylase (P0DXV0; physiological direction left-to-right; by similarity)
- Schizosaccharomyces pombe (strain 972 / ATCC 24843) (Fission yeast): erg11, Lanosterol 14-alpha demethylase erg11 (Q09736; physiological direction left-to-right; by similarity)

Literature: PMID:26269599
